VEGF and PI3K/Akt/PTEN signaling pathways
PMC5909317
